Text mining of the figure suggests these Homo sapiens genes: HLA-DRB1, BHMT, CBS

Caption: Liver plays a central role in methionine catabolism as up to half of the daily intake of methionine is catabolized to S-adenosylmethionine (SAMe) in the liver in a reaction catalyzed by methionine adenosyltransferase (MAT). SAMe is the principal biological methyl donor and donates its methyl group to a large variety of acceptor molecules in reactions catalyzed by methyltransferases (MTs). S-adenosylhomocysteine (SAH), generated as a result of transmethylation, is a potent inhibitor of all transmethylation reactions. To prevent SAH accumulation, it is hydrolyzed to homocysteine and adenosine is through a reversible reaction catalyzed by SAH hydrolase, whose thermodynamics favors biosynthesis rather than hydrolysis. Prompt removal of homocysteine and adenosine ensures SAH is hydrolyzed. Homcysteine can be remethylated to form methionine via methionine synthase (MS), which requires folate and vitamin B12 and betaine homocysteine methyltransferase (BHMT), which requires betaine. In hepatocytes, homocysteine can also undergo conversion to cysteine (Cys) via the transsulfuration pathway, a two-step enzymatic process catalyzed by cystathionine β-synthase (CBS) and cystathionase, both requiring vitamin B6. Liver has the highest activity of transsulfuration, which allows methionine and SAMe to be effectively utilized as GSH precursor.
Paper: GLUTATHIONE SYNTHESIS. Shelly C. Lu. Biochim Biophys Acta. ;1830(5):3143-3153. PMC3549305, F4
Pathway figure: GLUTATHIONE SYNTHESIS
